Curated chemical-gene interactions, Comparative Toxicogenomics Database
Organism: Macaca fascicularis

The compound results in increased expression of protein:
- APOA1, FGB (PMID 9869165)

The compound results in increased activity of protein:
- PPARA (PMID 9869165)

Compound: 5,8,11,14-Eicosatetraynoic Acid (MeSH D015117)
